NAGLU deficiency
KEGG variant 4669v1, Homo sapiens
Type: Loss of function
Gene: NAGLU  N-acetyl-alpha-glucosaminidase

[Variations]
  mutations; OmimVar: 609701

[Networks]
  Glycosaminoglycan degradation (nt06012)

[Diseases]
  Mucopolysaccharidosis type III (H00130)

[Drugs that target it]
  Lesinidase alfa: D11199

[References]
  Meijer OLM et al. Residual N-acetyl-alpha-glucosaminidase activity in fibroblasts correlates with disease severity in patients with mucopolysaccharidosis type IIIB. J Inherit Metab Dis 39:437-445 (2016) PMID:26907177
